L-cysteine degradation II

Organisms with evidence: Escherichia coli K-12 substr. MG1655
Source: MetaCyc

Identifier: LCYSDEG-PWY
Synonyms: L-cysteine catabolism; L-cysteine degradation
Pathway class: L-cysteine Degradation
Expected taxonomic range: Bacteria; Eukaryota
Key reactions: cysteine synthase A
References: PMID 12883870, 16000837, 704923, 14907623, 7049234, 13271322, 9572924, 14171448, 1428472, 16820466

Summary:
General Background

This route of L-cysteine degradation is shared among bacteria and eukaryotes. Additional mammalian pathways are shown in L-cysteine degradation I and L-cysteine degradation III.

About this pathway

In Escherichia coli, L-cysteine degradation is carried out by L-cysteine desulfhydrase activity (CD) [PMID 9572924]. CD is known to catalyze the degradation of L-cysteine to pyruvate, ammonia, and hydrogen sulfide [PMID 14907623, 13271322, 12883870, 16000837]. In Escherichia coli, cystathionine-β-lyase (MetC), primarily catalyzes the conversion of L-cystathionine to L-homocysteine, pyruvate, and ammonia [PMID 7049234] while tryptophanase (TnaA) mainly degrades L-tryptophan to indole, pyruvate, and ammonia [PMID 14171448]. Both of them have been shown to exhibit CD activity in vitro and in vivo [PMID 704923, 1428472, 12883870].

It was recently found that in addition to tryptophanase (TnaA) and cystathionine-β-lyase (MetC), three additional proteins exhibit the PLP-dependent-L-cysteine desulfhydrase (CD) activity. These are OAS sulfhydrylase A (CysK), OAS sulfhydrylase B (CysM), and the MalY protein. CysK primarily catalyzes the synthesis of L-cysteine from O-acetyl-L-serine and hydrogen sulfide along the L-cysteine biosynthetic pathway ( L-cysteine biosynthesis I). CysM is considered to be an isomer of CysK with unidentified function. MalY protein has activity of the carbon-sulfur bond cleavage (β C-S lyase) of L-cystathionine. The gene disruption for each protein significantly decreases the CD activity and is effective for overproduction of L-cysteine. The decrease in CD activity for all these genes disruption is reversed in the presence of L-cysteine except for the tnaA gene disruption. This result suggests that TnaA is a key enzyme in L-cysteine degradation in Escherichia coli. Disruption of all the tnaA, metC, cysK, cysM and malY genes together also show much higher CD activity in the presence of L-cysteine than in its absence [PMID 16000837, 16820466]. Unidentified proteins with CD activity are found, which may be induced by L-cysteine.

Amino acids, L-tryptophan, L-glutamate, and L-alanine inhibit the CD activity in Escherichia coli. L-alanine, which is most similar to L-cysteine in configuration, shows the greatest amount of inhibition. Tris-(hydroxymethyl)aminomethane ( tris), an effective carbonyl agent also caused significant inhibition to the CD activity [PMID 13271322].

Reactions in order:
1. L-cysteine => 2-aminoprop-2-enoate + hydrogen sulfide (RXN-15129)
   enzyme: cysteine synthase A [Homo sapiens], encoded by CTH (P32929)
   enzyme: cysteine synthase A [Saccharomyces cerevisiae], encoded by IRC7 (YFR055W); located in cytoplasm
   enzyme: cysteine synthase A [Escherichia coli], encoded by cysM (b2421), cysK (b2414), malY (b1622), metC (b3008), cyuA (b4470), tnaA (b3708); located in cytosol
   enzyme: cysteine synthase A [Fusobacterium nucleatum], encoded by cdl (Q8L0X3)
2. 2-aminoprop-2-enoate => 2-iminopropanoate (RXN-15124; spontaneous)
   enzyme: Cystine lyase CORI3 [Arabidopsis thaliana], encoded by CORI3 (At4g23600)
   enzyme: Cystathionine gamma-lyase [Homo sapiens], encoded by CTH (P32929)
   enzyme: Putative cystathionine beta-lyase [Saccharomyces cerevisiae], encoded by IRC7 (YFR055W); located in cytoplasm
   enzyme: Cystathionine beta-lyase [Saccharomyces cerevisiae], encoded by STR3 (YGL184C); located in peroxisomal membrane
   enzyme: Cysteine-S-conjugate beta-lyase [Corynebacterium striatum], encoded by metC (Q64HC5)
   enzyme: enzyme [Streptococcus anginosus], encoded by lcd (Q8L0M8)
   enzyme: Kynurenine--oxoglutarate transaminase 3 [Homo sapiens], encoded by CCBL2 (Q6YP21)
   enzyme: Kynurenine--oxoglutarate transaminase 1 [Homo sapiens], encoded by CCBL1 (Q16773)
   enzyme: Cystathionine beta-lyase, chloroplastic [Arabidopsis thaliana], encoded by CBL1 (At3g57050)
   enzyme: Cysteine synthase B [Escherichia coli], encoded by cysM (b2421); located in cytosol
   enzyme: Cysteine synthase A [Escherichia coli], encoded by cysK (b2414); located in cytosol
   enzyme: L-cysteate sulfo-lyase [Ruegeria pomeroyi], encoded by cuyA (SPOA0158)
   enzyme: L-cysteate sulfo-lyase [Roseovarius nubinhibens], encoded by cuyA (ISM_09626)
   enzyme: D-cysteine desulfhydrase [Escherichia coli], encoded by dcyD (b1919); located in cytosol
   enzyme: L-serine dehydratase/L-threonine deaminase [Homo sapiens], encoded by SDS (P20132)
   enzyme: Serine dehydratase-like [Homo sapiens], encoded by SDSL (Q96GA7)
   enzyme: L-threonine dehydratase catabolic TdcB [Escherichia coli], encoded by tdcB (b3117); located in cytosol
   enzyme: enzyme [Corynebacterium sp.], encoded by sdaA (Q8NQ09)
   enzyme: L-serine dehydratase TdcG [Escherichia coli], encoded by tdcG (b4471)
   enzyme: L-serine dehydratase 1 [Escherichia coli], encoded by sdaA (b1814); located in cytosol
   enzyme: L-serine dehydratase 2 [Escherichia coli], encoded by sdaB (b2797)
   enzyme: D-serine dehydratase [Escherichia coli], encoded by dsdA (b2366); located in cytosol
   enzyme: D-serine dehydratase [Gallus gallus], encoded by chDSD (A9CP13)
   enzyme: enzyme [Fusobacterium nucleatum], encoded by cdl (Q8L0X3)
   enzyme: Protein MalY [Escherichia coli], encoded by malY (b1622); located in cytosol
   enzyme: Cystathionine beta-lyase MetC [Escherichia coli], encoded by metC (b3008); located in cytosol
   enzyme: UPF0597 protein YhaM [Escherichia coli], encoded by cyuA (b4470); located in cytosol
   enzyme: Tryptophanase [Escherichia coli], encoded by tnaA (b3708); located in cytosol
3. 2-iminopropanoate + H2O => pyruvate + ammonium (EC 3.5.99.10; RXN-15127; spontaneous)
   enzyme: 2-iminopropanoate deaminase [Salmonella enterica], encoded by ridA (STM4458)

Genes (26): CTH, IRC7, cysM, cysK, cdl, malY, metC, cyuA, tnaA, CORI3, STR3, lcd, CCBL2, CCBL1, CBL1, cuyA, dcyD, SDS, SDSL, tdcB, sdaA, tdcG, sdaB, dsdA, chDSD, ridA
